Translation initiation factor eIF-2B subunit gamma (gene EIF2B3, UniProt Q9NR50, HMDBP08378, locus 1p34.1); also called eIF-2B GDP-GTP exchange factor subunit gamma

Organism: Homo sapiens
General function: Involved in nucleotidyltransferase activity
Specific function: Catalyzes the exchange of eukaryotic initiation factor 2-bound GDP for GTP
Domains: NTP_transferase (PF00483)

Associated metabolites:
Guanosine triphosphate

Gene Ontology:
Function: nucleotidyltransferase activity; transferase activity, transferring phosphorus-containing groups; transferase activity; catalytic activity
Process: biosynthetic process; metabolic process

References:
PMID 14702039, PMID 15489334, PMID 16710414, PMID 17974005, PMID 11835386, PMID 10900014